Adenylosuccinate (cpd02375) in ModelSEED biochemistry

formula C14H14N5O11P, charge -4, mass 460.0; SMILES O=C([O-])C[C@H](Nc1ncnc2c1ncn2[C@@H]1O[C@H](COP(=O)([O-])[O-])[C@@H](O)[C@H]1O)C(=O)[O-]; InChIKey OFBHPPMPBOJXRT-VWJPMABRSA-J

Synonyms: N6-(1,2-dicarboxyethyl)AMP; Adenylosuccinic acid; N6-(1,2-Dicarboxyethyl)-AMP; N6-(1,2-Dicarboxyethyl)AMP; N6-(1,2-dicarboxyethyl)-AMP; N6--1-2-Dicarboxyethyl-AMP; adenylo-succ; adenylo-succinate

KEGG C03794; MetaCyc ADENYLOSUCC; BiGG dcamp

Formed in:
- GTP + L-Aspartate + IMP <=> Phosphate + GDP + 2 H+ + Adenylosuccinate (rxn00838, EC 6.3.4.4)
- GTP + IMP + Aspartate <=> Phosphate + GDP + 2 H+ + Adenylosuccinate (rxn34059, EC 6.3.4.4)
Consumed in:
- Adenylosuccinate <=> AMP + Fumarate (rxn00800, EC 4.3.2.2)